1 reaction in ModelSEED biochemistry, ordered through shared intermediates.

1. rxn20673 | sulfide:quinone oxidoreductase | H+ + H2S + ETR-Quinones <=> S + ETR-Quinols | EC 1.8.5.4

These steps belong to the MetaCyc pathway sulfide oxidation I (sulfide-quinone reductase).
Classes: Sulfide Oxidation; Chemoautotrophic Energy Metabolism; Sulfur Compound Metabolism; Inorganic Nutrient Metabolism; Generation of Precursor Metabolite and Energy; Degradation/Utilization/Assimilation
Contained in: superpathway of sulfide oxidation (Acidithiobacillus ferrooxidans); superpathway of sulfide oxidation (phototrophic sulfur bacteria)